1-hexadecanoyl-2-(4Z,7Z,10Z,13Z,16Z,19Z-docosahexaenoyl)-sn-glycerol (cpd41153) in ModelSEED biochemistry

formula C41H68O5, charge 0; SMILES CC/C=C\C/C=C\C/C=C\C/C=C\C/C=C\C/C=C\CCC(=O)O[C@@H](CO)COC(=O)CCCCCCCCCCCCCCC; InChIKey BXVYQJJBMVVALQ-VVSMSMGFSA-N

Synonyms: (2S)-3-(hexadecanoyloxy)-1-hydroxypropan-2-yl (4Z,7Z,10Z,13Z,16Z,19Z)-docosa-4,7,10,13,16,19-hexaenoate; 1-palmitoyl-2-docosahexaenoyl-sn-glycerol; DAG(16:0/22:6); DAG(16:0/22:6n3); DAG(16:0/22:6omega3); DAG(38:6); DG(16:0/22:6(4Z,7Z,10Z,13Z,16Z,19Z)/0:0); DG(16:0/22:6)

ChEBI 82949

Formed in:
- H2O + 1-hexadecanoyl-2-(4Z,7Z,10Z,13Z,16Z,19Z-docosahexaenoyl)-sn-glycero-3-phosphate => Phosphate + 1-hexadecanoyl-2-(4Z,7Z,10Z,13Z,16Z,19Z-docosahexaenoyl)-sn-glycerol (rxn51695)
Consumed in:
- CDPcholine + 1-hexadecanoyl-2-(4Z,7Z,10Z,13Z,16Z,19Z-docosahexaenoyl)-sn-glycerol <=> CMP + H+ + 1-hexadecanoyl-2-(4Z,7Z,10Z,13Z,16Z,19Z-docosahexaenoyl)-sn-glycero-3-phosphocholine (rxn53685)